Curated chemical-gene interactions, Comparative Toxicogenomics Database (part 50 of 50)
Organism: Mus musculus

- the compound affects regulation of mitochondrial membrane potential, in RAW 264.7 Cells (PMID 30261164)
- [the compound co-treated with Simvastatin] results in decreased regulation of mitochondrial membrane potential, in Macrophages, Cell Line (PMID 16325779)
- [the compound co-treated with Uric Acid] affects regulation of mitochondrial membrane potential, in RAW 264.7 Cells, Mitochondria (PMID 36796188)
- [the compound co-treated with Uric Acid] affects regulation of mitochondrial membrane potential, in Bone Marrow Cells, Macrophages, Cells, Cultured, Mitochondria (PMID 36796188)
- [Palmitic Acid co-treated with the compound] affects regulation of mitochondrial membrane potential, in Macrophages, Cells, Cultured, Mitochondria (PMID 29650965)
- sesamol inhibits the reaction [the compound affects regulation of mitochondrial membrane potential], in RAW 264.7 Cells (PMID 30261164)
- zinc protoporphyrin inhibits the reaction [sesamol inhibits the reaction [the compound affects regulation of mitochondrial membrane potential]], in RAW 264.7 Cells (PMID 30261164)
- alpha-viniferin inhibits the reaction [the compound affects regulation of phosphatidylinositol 3-kinase signaling], in Microglia, Cell Line (PMID 24859013)
- the compound affects regulation of phosphatidylinositol 3-kinase signaling, in Microglia, Cell Line (PMID 24859013)
- [Drugs, Chinese Herbal co-treated with niuhuang] inhibits the reaction [the compound affects regulation of prostaglandin biosynthetic process], in Macrophages, Cell Line, Tumor (PMID 23256447)
- kaempferol inhibits the reaction [the compound affects regulation of prostaglandin biosynthetic process], in Macrophages, Cell Line, Tumor (PMID 23256447)
- the compound affects regulation of prostaglandin biosynthetic process, in Macrophages, Cell Line, Tumor (PMID 23256447)
- alpha-viniferin inhibits the reaction [the compound affects regulation of protein kinase B signaling], in Microglia, Cell Line (PMID 24859013)
- the compound affects regulation of protein kinase B signaling, in Microglia, Cell Line (PMID 24859013)
- dimemorfan inhibits the reaction [the compound results in increased regulation of reactive oxygen species metabolic process], in Microglia, Cell Line (PMID 18500357)
- the compound results in increased regulation of reactive oxygen species metabolic process, in Microglia, Cell Line (PMID 18500357)
- the compound results in increased release of cytochrome c from mitochondria, in Kidney Cortex, Mitochondria (PMID 24561306)
- the compound results in increased release of cytochrome c from mitochondria, in RAW 264.7 Cells (PMID 30261164)
- sesamol inhibits the reaction [the compound results in increased release of cytochrome c from mitochondria], in RAW 264.7 Cells (PMID 30261164)
- zinc protoporphyrin inhibits the reaction [sesamol inhibits the reaction [the compound results in increased release of cytochrome c from mitochondria]], in RAW 264.7 Cells (PMID 30261164)
- coagulin-L inhibits the reaction [the compound results in decreased response to acetylcholine], in Aorta (PMID 27568862)
- Dexamethasone inhibits the reaction [the compound results in decreased response to acetylcholine], in Aorta (PMID 27568862)
- the compound results in decreased response to acetylcholine, in Aorta (PMID 27568862)
- 3-(4-chlorophenylselanyl)-1-methyl-1H-indole inhibits the reaction [the compound affects response to environmental enrichment] (PMID 33038329)
- the compound affects response to environmental enrichment (PMID 33038329)
- [Particulate Matter results in increased response to organic substance] results in increased susceptibility to [Palmitates co-treated with the compound], in Liver, Hepatocytes, Cells, Cultured (PMID 29864471)
- [Tobacco Smoke Pollution results in increased response to organic substance] results in increased susceptibility to [Palmitates co-treated with the compound], in Liver, Hepatocytes, Cells, Cultured (PMID 29864471)
- Amifostine inhibits the reaction [the compound results in increased response to oxidative stress], in Lung (PMID 19010997)
- the compound results in increased response to oxidative stress, in Lung (PMID 19010997)
- Glycyrrhiza glabra extract inhibits the reaction [the compound promotes the reaction [Phenobarbital results in decreased righting reflex]] (PMID 37115471)
- Glycyrrhizic Acid inhibits the reaction [the compound promotes the reaction [Phenobarbital results in decreased righting reflex]] (PMID 37115471)
- the compound promotes the reaction [Phenobarbital results in decreased righting reflex] (PMID 37115471)
- liquiritin inhibits the reaction [the compound promotes the reaction [Phenobarbital results in decreased righting reflex]] (PMID 37115471)
- the compound results in increased serotonin biosynthetic process, in Prefrontal Cortex (PMID 30053448)
- the compound results in increased serotonin metabolic process, in Prefrontal Cortex (PMID 30053448)
- the compound results in increased serotonin metabolic process, in Hippocampus (PMID 30053448)
- the compound results in increased serotonin metabolic process, in Corpus Striatum (PMID 30053448)
- [[Dronabinol results in increased signal release] which results in increased secretion of Biological Factors] inhibits the reaction [the compound results in increased expression of and results in increased secretion of CXCL8 protein], in Microglia, Cells, Cultured (PMID 26824325)
- [[Dronabinol results in increased signal release] which results in increased secretion of Biological Factors] inhibits the reaction [the compound results in increased expression of and results in increased secretion of IL1B protein], in Microglia, Cells, Cultured (PMID 26824325)
- [[Dronabinol results in increased signal release] which results in increased secretion of Biological Factors] inhibits the reaction [the compound results in increased expression of and results in increased secretion of IL6 protein], in Microglia, Cells, Cultured (PMID 26824325)
- [[Dronabinol results in increased signal release] which results in increased secretion of Biological Factors] inhibits the reaction [the compound results in increased expression of and results in increased secretion of TNF protein], in Microglia, Cells, Cultured (PMID 26824325)
- [[Dronabinol results in increased signal release] which results in increased secretion of Biological Factors] promotes the reaction [the compound results in increased expression of and results in increased secretion of IL10 protein], in Microglia, Cells, Cultured (PMID 26824325)
- Dexamethasone inhibits the reaction [[[IL10 protein co-treated with the compound] affects superoxide anion generation] which results in increased abundance of Superoxides], in Ascitic Fluid (PMID 37177863)
- Dexamethasone inhibits the reaction [[the compound affects superoxide anion generation] which results in increased abundance of Superoxides], in Ascitic Fluid (PMID 37177863)
- [IL10 protein co-treated with the compound] affects superoxide anion generation, in Ascitic Fluid (PMID 37177863)
- [[IL10 protein co-treated with the compound] affects superoxide anion generation] which results in increased abundance of Superoxides, in Ascitic Fluid (PMID 37177863)
- the compound affects superoxide anion generation, in Ascitic Fluid (PMID 37177863)
- [the compound affects superoxide anion generation] which results in increased abundance of Superoxides, in Ascitic Fluid (PMID 37177863)
- the compound results in increased superoxide anion generation, in RAW 264.7 Cells (PMID 30261164)
- sesamol inhibits the reaction [the compound results in increased superoxide anion generation], in RAW 264.7 Cells (PMID 30261164)
- TLR4 protein affects the reaction [[[IL10 protein co-treated with the compound] affects superoxide anion generation] which results in increased abundance of Superoxides], in Ascitic Fluid (PMID 37177863)
- TLR4 protein affects the reaction [[the compound affects superoxide anion generation] which results in increased abundance of Superoxides], in Ascitic Fluid (PMID 37177863)
- TLR4 protein affects the reaction [TNFRSF1A protein affects the reaction [[[IL10 protein co-treated with the compound] affects superoxide anion generation] which results in increased abundance of Superoxides]], in Ascitic Fluid (PMID 37177863)
- TLR4 protein affects the reaction [TNFRSF1A protein affects the reaction [[the compound affects superoxide anion generation] which results in increased abundance of Superoxides]], in Ascitic Fluid (PMID 37177863)
- [TLR4 protein co-treated with TNFRSF1A protein] affects the reaction [[[IL10 protein co-treated with the compound] affects superoxide anion generation] which results in increased abundance of Superoxides], in Ascitic Fluid (PMID 37177863)
- TNFRSF1A protein affects the reaction [[[IL10 protein co-treated with the compound] affects superoxide anion generation] which results in increased abundance of Superoxides], in Ascitic Fluid (PMID 37177863)
- TNFRSF1A protein affects the reaction [[the compound affects superoxide anion generation] which results in increased abundance of Superoxides], in Ascitic Fluid (PMID 37177863)
- TNFRSF1A protein affects the reaction [TLR4 protein affects the reaction [[[IL10 protein co-treated with the compound] affects superoxide anion generation] which results in increased abundance of Superoxides]], in Ascitic Fluid (PMID 37177863)
- TNFRSF1A protein affects the reaction [TLR4 protein affects the reaction [[the compound affects superoxide anion generation] which results in increased abundance of Superoxides]], in Ascitic Fluid (PMID 37177863)
- [TNFRSF1A protein co-treated with TLR4 protein] affects the reaction [[the compound affects superoxide anion generation] which results in increased abundance of Superoxides], in Ascitic Fluid (PMID 37177863)
- zinc protoporphyrin inhibits the reaction [sesamol inhibits the reaction [the compound results in increased superoxide anion generation]], in RAW 264.7 Cells (PMID 30261164)
- 3-methyladenine inhibits the reaction [anemoside B4 inhibits the reaction [the compound results in decreased superoxide dismutase activity]], in Hepatocytes, Cells, Cultured (PMID 34051206)
- 6-chloro-2,3,4,9-tetrahydro-1H-carbazole-1-carboxamide inhibits the reaction [catalpol inhibits the reaction [the compound results in decreased superoxide dismutase activity]], in Kidney (PMID 37436358)
- anemoside B4 inhibits the reaction [the compound results in decreased superoxide dismutase activity], in Hepatocytes, Cells, Cultured (PMID 34051206)
- Carticaine inhibits the reaction [the compound results in decreased superoxide dismutase activity], in Kidney (PMID 32687258)
- catalpol inhibits the reaction [the compound results in decreased superoxide dismutase activity], in Kidney (PMID 37436358)
- chaetoglobosins inhibits the reaction [the compound results in decreased superoxide dismutase activity], in RAW 264.7 Cells (PMID 33285210)
- cynatratoside-C inhibits the reaction [the compound results in increased superoxide dismutase activity], in Mammary Glands, Animal (PMID 29113806)
- Dexamethasone inhibits the reaction [[IL10 protein co-treated with the compound] results in decreased superoxide dismutase activity], in Spleen (PMID 37177863)
- Dexamethasone inhibits the reaction [[IL10 protein co-treated with the compound] results in decreased superoxide dismutase activity], in Lung (PMID 37177863)
- Dexamethasone inhibits the reaction [the compound results in decreased superoxide dismutase activity], in Lung (PMID 26363199, 31860763, 37177863)
- Dexamethasone inhibits the reaction [the compound results in decreased superoxide dismutase activity], in Kidney (PMID 32687258)
- Dexamethasone inhibits the reaction [the compound results in decreased superoxide dismutase activity], in Spleen (PMID 37177863)
- Dexamethasone inhibits the reaction [the compound results in decreased superoxide dismutase activity], in Liver (PMID 37177863)
- Dexmedetomidine inhibits the reaction [the compound results in decreased superoxide dismutase activity], in Lung (PMID 38901789)
- eriodictyol inhibits the reaction [the compound results in decreased superoxide dismutase activity], in Lung (PMID 31860763)
- hibifolin inhibits the reaction [the compound results in decreased superoxide dismutase activity], in Lung (PMID 38511873)
- HSPA12B protein affects the reaction [Dexmedetomidine inhibits the reaction [the compound results in decreased superoxide dismutase activity]], in Lung (PMID 38901789)
- HSPA12B protein inhibits the reaction [the compound results in decreased superoxide dismutase activity], in Lung (PMID 38901789)
- [IL10 protein co-treated with the compound] results in decreased superoxide dismutase activity, in Spleen (PMID 37177863)
- [IL10 protein co-treated with the compound] results in decreased superoxide dismutase activity, in Lung (PMID 37177863)
- [the compound co-treated with Galactosamine] results in decreased superoxide dismutase activity, in Liver (PMID 32453893)
- the compound results in decreased superoxide dismutase activity, in Lung (PMID 26363199, 31860763, 37177863)
- the compound results in decreased superoxide dismutase activity, in Heart (PMID 29743444)
- the compound results in decreased superoxide dismutase activity, in Kidney (PMID 32687258, 37436358)
- the compound results in decreased superoxide dismutase activity, in RAW 264.7 Cells (PMID 33285210)
- the compound results in decreased superoxide dismutase activity, in Hepatocytes, Cells, Cultured (PMID 34051206)
- the compound results in decreased superoxide dismutase activity, in Spleen (PMID 37177863)
- the compound results in decreased superoxide dismutase activity, in Liver (PMID 37177863)
- the compound results in increased superoxide dismutase activity, in Lung (PMID 23921197)
- the compound results in increased superoxide dismutase activity, in Mammary Glands, Animal (PMID 29113806)
- Resveratrol inhibits the reaction [the compound results in increased superoxide dismutase activity], in Lung (PMID 23921197)
- Rutin inhibits the reaction [the compound results in decreased superoxide dismutase activity], in Heart (PMID 29743444)
- S-allylcysteine inhibits the reaction [[the compound co-treated with Galactosamine] results in decreased superoxide dismutase activity], in Liver (PMID 32453893)
- Saponins inhibits the reaction [the compound results in decreased superoxide dismutase activity], in Lung (PMID 26363199)
- TLR4 protein affects the reaction [[IL10 protein co-treated with the compound] results in decreased superoxide dismutase activity], in Lung (PMID 37177863)
- TLR4 protein affects the reaction [the compound results in decreased superoxide dismutase activity], in Spleen (PMID 37177863)
- TLR4 protein affects the reaction [the compound results in decreased superoxide dismutase activity], in Liver (PMID 37177863)
- TLR4 protein affects the reaction [TNFRSF1A protein affects the reaction [[IL10 protein co-treated with the compound] results in decreased superoxide dismutase activity]], in Lung (PMID 37177863)
- TLR4 protein affects the reaction [TNFRSF1A protein affects the reaction [the compound results in decreased superoxide dismutase activity]], in Spleen (PMID 37177863)
- TLR4 protein affects the reaction [TNFRSF1A protein affects the reaction [the compound results in decreased superoxide dismutase activity]], in Liver (PMID 37177863)
- TLR4 protein affects the reaction [TNFRSF1A protein affects the reaction [the compound results in decreased superoxide dismutase activity]], in Lung (PMID 37177863)
- [TLR4 protein co-treated with TNFRSF1A protein] affects the reaction [[IL10 protein co-treated with the compound] results in decreased superoxide dismutase activity], in Spleen (PMID 37177863)
- [TLR4 protein co-treated with TNFRSF1A protein] affects the reaction [[IL10 protein co-treated with the compound] results in decreased superoxide dismutase activity], in Lung (PMID 37177863)
- [TLR4 protein co-treated with TNFRSF1A protein] affects the reaction [the compound results in decreased superoxide dismutase activity], in Liver (PMID 37177863)
- TNFRSF1A protein affects the reaction [[IL10 protein co-treated with the compound] results in decreased superoxide dismutase activity], in Lung (PMID 37177863)
- TNFRSF1A protein affects the reaction [the compound results in decreased superoxide dismutase activity], in Spleen (PMID 37177863)
- TNFRSF1A protein affects the reaction [the compound results in decreased superoxide dismutase activity], in Liver (PMID 37177863)
- TNFRSF1A protein affects the reaction [the compound results in decreased superoxide dismutase activity], in Lung (PMID 37177863)
- TNFRSF1A protein affects the reaction [TLR4 protein affects the reaction [[IL10 protein co-treated with the compound] results in decreased superoxide dismutase activity]], in Lung (PMID 37177863)
- TNFRSF1A protein affects the reaction [TLR4 protein affects the reaction [the compound results in decreased superoxide dismutase activity]], in Liver (PMID 37177863)
- [Ethanol co-treated with the compound co-treated with Acetylcysteine] results in increased superoxide metabolic process, in Liver (PMID 37860953)
- [Ethanol co-treated with the compound co-treated with Silymarin] results in increased superoxide metabolic process, in Liver (PMID 37860953)
- [Ethanol co-treated with the compound] results in increased superoxide metabolic process, in Liver (PMID 37860953)
- the compound results in increased T cell proliferation, in Bone Marrow, T-Lymphocytes (PMID 22160305)
- Polymyxin B inhibits the reaction [the compound results in increased T cell proliferation], in Bone Marrow, T-Lymphocytes (PMID 22160305)
- erythraline inhibits the reaction [the compound results in increased toll-like receptor signaling pathway], in RAW 264.7 Cells (PMID 23902980)
- the compound results in increased toll-like receptor signaling pathway, in RAW 264.7 Cells (PMID 23902980)
- Arsenic Trioxide inhibits the reaction [the compound results in increased TRIF-dependent toll-like receptor signaling pathway], in Cells, Cultured (PMID 23106696)
- Arsenic Trioxide inhibits the reaction [the compound results in increased TRIF-dependent toll-like receptor signaling pathway], in Macrophages (PMID 23106696)
- the compound results in increased TRIF-dependent toll-like receptor signaling pathway, in Cells, Cultured (PMID 23106696)
- the compound results in increased TRIF-dependent toll-like receptor signaling pathway, in Macrophages (PMID 23106696)
- [Ethylene Chlorohydrin co-treated with the compound] results in increased triglyceride biosynthetic process, in Liver (PMID 31499194)
- Sirolimus inhibits the reaction [[Ethylene Chlorohydrin co-treated with the compound] results in increased triglyceride biosynthetic process], in Liver (PMID 31499194)
- caryophyllene inhibits the reaction [[the compound co-treated with Dietary Fats] results in decreased triglyceride homeostasis], in Serum (PMID 28624443)
- caryophyllene inhibits the reaction [[[the compound co-treated with Dietary Fats] results in decreased triglyceride homeostasis] which results in increased abundance of Triglycerides], in Serum (PMID 28624443)
- diallyl disulfide inhibits the reaction [[Ethanol co-treated with the compound] results in decreased triglyceride homeostasis], in Hepatocytes, Cell Line (PMID 35526736)
- diallyl disulfide inhibits the reaction [[[Ethanol co-treated with the compound] results in decreased triglyceride homeostasis] which results in increased abundance of Triglycerides], in Hepatocytes, Cell Line (PMID 35526736)
- [Ethanol co-treated with the compound] results in decreased triglyceride homeostasis, in Hepatocytes, Cell Line (PMID 35526736)
- [[Ethanol co-treated with the compound] results in decreased triglyceride homeostasis] which results in increased abundance of Triglycerides, in Hepatocytes, Cell Line (PMID 35526736)
- [the compound co-treated with Dietary Fats] results in decreased triglyceride homeostasis, in Serum (PMID 28624443)
- [[the compound co-treated with Dietary Fats] results in decreased triglyceride homeostasis] which results in increased abundance of Triglycerides, in Serum (PMID 28624443)
- the compound results in increased tryptophan biosynthetic process, in Hippocampus (PMID 30053448)
- the compound results in increased tryptophan biosynthetic process, in Corpus Striatum (PMID 30053448)
- Dietary Fats, Unsaturated analog promotes the reaction [the compound results in increased tryptophan catabolic process to kynurenine], in Corpus Striatum (PMID 30053448)
- the compound results in increased tryptophan catabolic process to kynurenine, in Hippocampus (PMID 30053448)
- the compound results in increased tryptophan catabolic process to kynurenine, in Corpus Striatum (PMID 30053448)
- the compound results in increased tryptophan catabolic process to kynurenine, in Prefrontal Cortex (PMID 30053448)
- ginsenoside Re inhibits the reaction [the compound results in increased tumor necrosis factor production], in Macrophages, Cell Line (PMID 22494059)
- the compound results in increased tumor necrosis factor production, in Macrophages, Cell Line (PMID 22494059)
- the compound results in increased unidimensional cell growth, in RAW 264.7 Cells (PMID 33631283)
- Sterols inhibits the reaction [the compound results in increased unidimensional cell growth], in RAW 264.7 Cells (PMID 33631283)
- the compound results in increased urea cycle, in RAW 264.7 Cells (PMID 26784855)
- 3-(4-chlorophenylselanyl)-1-methyl-1H-indole inhibits the reaction [[the compound affects urea metabolic process] which results in increased abundance of Urea] (PMID 33038329)
- beta-amyrin inhibits the reaction [[[the compound co-treated with IFNG protein] affects urea metabolic process] which results in decreased abundance of Urea], in Brain, Microglia, Cells, Cultured (PMID 29501766)
- Dexamethasone affects the reaction [[the compound affects urea metabolic process] which results in increased abundance of Urea], in Serum (PMID 37177863)
- Dexamethasone inhibits the reaction [[[IL10 protein co-treated with the compound] affects urea metabolic process] which results in increased abundance of Urea], in Serum (PMID 37177863)
- [IL10 protein co-treated with the compound] affects urea metabolic process, in Serum (PMID 37177863)
- [[IL10 protein co-treated with the compound] affects urea metabolic process] which results in increased abundance of Urea, in Serum (PMID 37177863)
- the compound affects urea metabolic process (PMID 33038329)
- the compound affects urea metabolic process, in Serum (PMID 37177863)
- the compound affects urea metabolic process, in Kidney (PMID 36807594)
- [the compound affects urea metabolic process] which results in increased abundance of Urea (PMID 33038329)
- [the compound affects urea metabolic process] which results in increased abundance of Urea, in Serum (PMID 37177863)
- [the compound affects urea metabolic process] which results in increased abundance of Urea, in Kidney (PMID 36807594)
- [the compound co-treated with IFNG protein] affects urea metabolic process, in Brain, Microglia, Cells, Cultured (PMID 29501766)
- [[the compound co-treated with IFNG protein] affects urea metabolic process] which results in decreased abundance of Urea, in Brain, Microglia, Cells, Cultured (PMID 29501766)
- protocatechuic acid inhibits the reaction [[the compound affects urea metabolic process] which results in increased abundance of Urea], in Kidney (PMID 36807594)
- TLR4 protein affects the reaction [Dexamethasone inhibits the reaction [[[IL10 protein co-treated with the compound] affects urea metabolic process] which results in increased abundance of Urea]], in Serum (PMID 37177863)
- TLR4 protein affects the reaction [[[IL10 protein co-treated with the compound] affects urea metabolic process] which results in increased abundance of Urea], in Serum (PMID 37177863)
- TLR4 protein affects the reaction [[the compound affects urea metabolic process] which results in increased abundance of Urea], in Serum (PMID 37177863)
- TLR4 protein affects the reaction [TNFRSF1A protein affects the reaction [[[IL10 protein co-treated with the compound] affects urea metabolic process] which results in increased abundance of Urea]], in Serum (PMID 37177863)
- [TLR4 protein co-treated with TNFRSF1A protein] affects the reaction [[[IL10 protein co-treated with the compound] affects urea metabolic process] which results in increased abundance of Urea], in Serum (PMID 37177863)
- TNFRSF1A protein affects the reaction [Dexamethasone inhibits the reaction [[[IL10 protein co-treated with the compound] affects urea metabolic process] which results in increased abundance of Urea]], in Serum (PMID 37177863)
- TNFRSF1A protein affects the reaction [[[IL10 protein co-treated with the compound] affects urea metabolic process] which results in increased abundance of Urea], in Serum (PMID 37177863)
- TNFRSF1A protein affects the reaction [[the compound affects urea metabolic process] which results in increased abundance of Urea], in Serum (PMID 37177863)
- TNFRSF1A protein affects the reaction [TLR4 protein affects the reaction [[[IL10 protein co-treated with the compound] affects urea metabolic process] which results in increased abundance of Urea]], in Serum (PMID 37177863)
- [TNFRSF1A protein co-treated with TLR4 protein] affects the reaction [[the compound affects urea metabolic process] which results in increased abundance of Urea], in Serum (PMID 37177863)
- Isoproterenol inhibits the reaction [the compound inhibits the reaction [Norepinephrine results in increased vasoconstriction]], in Aorta, Thoracic (PMID 9038718)
- the compound inhibits the reaction [Norepinephrine results in increased vasoconstriction], in Aorta, Thoracic (PMID 9038718)
- bisdemethoxycurcumin inhibits the reaction [the compound results in increased wound healing, spreading of cells], in RAW 264.7 Cells (PMID 38056805)
- Curcumin inhibits the reaction [the compound results in increased wound healing, spreading of cells], in RAW 264.7 Cells (PMID 38056805)
- the compound results in decreased wound healing, spreading of cells, in RAW 264.7 Cells (PMID 37379125)
- the compound results in increased wound healing, spreading of cells, in RAW 264.7 Cells (PMID 38056805)
- Luteolin inhibits the reaction [the compound results in decreased wound healing, spreading of cells], in RAW 264.7 Cells (PMID 37379125)

Compound: Lipopolysaccharides (MeSH D008070)
